calpeptin
Homo sapiens, Comparative Toxicogenomics Database, MeSH C071482

Calpeptin results in decreased cleavage of protein:
- BAX (PMID 15131059)

Calpeptin results in decreased degradation of protein:
- XIAP (PMID 16223472)

Interactions in context:
- calpeptin inhibits the reaction [Arsenic Trioxide results in increased cleavage of BAX protein] (PMID 15131059)
- calpeptin inhibits the reaction [sodium arsenite results in increased cleavage of BAX protein] (PMID 34861471)
- calpeptin inhibits the reaction [CAPN1 protein results in increased degradation of MFN2 protein] (PMID 25416777)
- calpeptin inhibits the reaction [Paraquat results in increased activity of CAPN1 protein] (PMID 24509835)
- calpeptin inhibits the reaction [Cisplatin results in increased cleavage of CASP3 protein] (PMID 35525317)
- calpeptin inhibits the reaction [arsenite metabolite results in increased cleavage of CDK5R1 protein] (PMID 18242949)
- calpeptin inhibits the reaction [Calcium results in increased cleavage of CDK5R1 protein] (PMID 18242949)
- calpeptin inhibits the reaction [Cisplatin results in increased cleavage of GSDME protein] (PMID 35525317)
- calpeptin inhibits the reaction [dehydroeburicoic acid affects the localization of MAP1LC3B protein] (PMID 19848398)
- calpeptin inhibits the reaction [dehydroeburicoic acid promotes the reaction [MAP1LC3B protein binds to phosphatidylethanolamine]] (PMID 19848398)
- calpeptin inhibits the reaction [Paraquat results in increased expression of SNCA protein alternative form] (PMID 24509835)
- calpeptin inhibits the reaction [dehydroeburicoic acid results in increased degradation of SPTAN1 protein] (PMID 19848398)
- calpeptin inhibits the reaction [Cisplatin results in decreased expression of TP73 protein modified form] (PMID 21516125)

Effects on cell and tissue processes:
- calpeptin inhibits the reaction [Cisplatin results in increased calcium-dependent cysteine-type endopeptidase activity], in Esophagus, Cell Line, Tumor (PMID 35525317)
- calpeptin inhibits the reaction [Paraquat results in increased cell death], in Neurons, Cell Line, Tumor (PMID 24509835)
- calpeptin inhibits the reaction [Cisplatin results in decreased cellular metabolic process], in Esophagus, Cell Line, Tumor (PMID 35525317)
- calpeptin results in decreased cellular metabolic process, in Esophagus, Cell Line, Tumor (PMID 35525317)
- calpeptin inhibits the reaction [Estradiol affects positive regulation of cell-matrix adhesion], in MCF-7 Cells (PMID 24440569)
- calpeptin inhibits the reaction [Fulvestrant affects positive regulation of cell-matrix adhesion], in MCF-7 Cells (PMID 24440569)
- calpeptin inhibits the reaction [Cisplatin results in decreased pyroptosis], in Esophagus, Cell Line, Tumor (PMID 35525317)
